# DGKQ (diacylglycerol kinase theta)

Organism: Homo sapiens
Source: CollecTRI2
Regulator class: candidate transcription cofactor
Content: signed links from curated resources and from text mining of abstracts (ExTRI2); counts in brackets are statements of an increase or a decrease

Activated targets (13):
- AKT1 (AKT serine/threonine kinase 1): ExTRI2 (2 up, 0 down); PMID 23767959, 29207074
- CYP11A1 (cytochrome P450 family 11 subfamily A member 1): GOA; PMID 24369117
- CYP17A1 (cytochrome P450 family 17 subfamily A member 1): ExTRI2, GOA (3 up, 0 down); PMID 24369117, 17664281
- GPLD1 (glycosylphosphatidylinositol specific phospholipase D1): ExTRI2; PMID 24369117
- HSD3B2 (hydroxy-delta-5-steroid dehydrogenase, 3 beta- and steroid delta-isomerase 2): GOA; PMID 24369117
- IRS1 (insulin receptor substrate 1): ExTRI2; PMID 29207074
- LDLR (low density lipoprotein receptor): GOA; PMID 24369117
- LIPE (lipase E, hormone sensitive type): GOA; PMID 24369117
- PPARA (peroxisome proliferator activated receptor alpha): ExTRI2; PMID 36415997
- PTK2B (protein tyrosine kinase 2 beta): ExTRI2; PMID 29207074
- SCARB1 (scavenger receptor class B member 1): GOA; PMID 24369117
- STAR (steroidogenic acute regulatory protein): GOA; PMID 24369117
- SYP (synaptophysin): ExTRI2; PMID 26748701

Repressed targets (8):
- ASAH1 (N-acylsphingosine amidohydrolase 1): ExTRI2; PMID 24369117
- CPT1A (carnitine palmitoyltransferase 1A): ExTRI2; PMID 29207074
- CYP21A2 (cytochrome P450 family 21 subfamily A member 2): GOA; PMID 24369117
- DGKB (diacylglycerol kinase beta): ExTRI2; PMID 10066731
- EGFR (epidermal growth factor receptor): ExTRI2; PMID 22732145
- FASN (fatty acid synthase): ExTRI2; PMID 29207074
- PPARG (peroxisome proliferator activated receptor gamma): ExTRI2; PMID 29207074
- SPHK1 (sphingosine kinase 1): ExTRI2; PMID 24369117
